MNXR156577: Lipopolysaccharide with a long O-antigenconsisting of 15 repeat unitsgroup O:6 14 export

Reaction: Extracellular lipopolysaccharide group O:6 14 with a long O antigen polysaccharide (MNXM1092197) [side 1] = Extracellular lipopolysaccharide group O:6 14 with a long O antigen polysaccharide (MNXM1092197) [side 2]
Mass and charge balanced. Transport between compartments.
Compounds:
- Extracellular lipopolysaccharide group O:6 14 with a long O antigen polysaccharide (MNXM1092197; biggM:LPS6_14__L)

The same reaction in each source database:
- BiGG EX_LPS6_14__L_e (Lipopolysaccharide with a long O-antigenconsisting of 15 repeat unitsgroup O:6 14 export): Extracellular lipopolysaccharide group O:6 14 with a long O antigen polysaccharide [model boundary] = Extracellular lipopolysaccharide group O:6 14 with a long O antigen polysaccharide [extracellular]
- BiGG LPS6_14TL (Lipopolysaccharide with long O-antigen consisting of 25 repeat units group O:6 14 lpt translocase via ATP binding cassette): Extracellular lipopolysaccharide group O:6 14 with a long O antigen polysaccharide [extracellular] = Extracellular lipopolysaccharide group O:6 14 with a long O antigen polysaccharide [periplasm]
